Kidney Function - Descending Limb of the Loop of Henle (SMP0121009, PW122276)

Organism: Homo sapiens
Category: Physiological

Steps
1. Transport: Water [Extracellular Space] => Water [Cytosol]; transporter: Aquaporin-1 (AQP1)
2. Transport: Water [Cytosol] => Water [Extracellular Space]; transporter: Aquaporin-1 (AQP1)

Proteins
Aquaporin-1 (AQP1, P29972)

Metabolites
Water

Summary
The loop of Henle of the nephron can be separated into an ascending limb and the descending limb. The ascending limb is highly impermeable to water, but permeable to solutes. Conversely, the descending limb is highly impermeable to solutes such as sodium, but permeable to water. As solutes are being actively transported out of the ascending limb, the solutes cause in increase in osmotic pressure. This, combined with the ability for water to move freely out of the descending limb, leads to a water reabsorption into the adjacent capillary network and a high concentration of sodium in the filtrate at the descending Limb. Water moves from the descending loop to the capillary network through aquaporin channels in the cell membrane.

References
PMID 5460286, PMID 4427415, PMID 1722319, PMID 8340403, PMID 8703970